ferric chloride
Mus musculus, Comparative Toxicogenomics Database, MeSH C024555

Ferric chloride results in increased expression of protein:
- Ccnb1, Chek1, Fosl1, Hells, Il1rl1, Jun, Mcm3, Phex, Pik3r5, Prl2c3, Rad51ap1, Scarb1 (PMID 20025956)
- Il6, Tnf (PMID 15781289)

Ferric chloride affects the localization of protein:
- Apex1 (PMID 12023366)

Ferric chloride results in decreased activity of protein:
- Cat (PMID 30389395)

Ferric chloride results in increased stability of mRNA:
- Cyp1a1 (PMID 19896525)

Ferric chloride results in increased stability of protein:
- Cyp1a1 (PMID 19896525)

Interactions in context:
- [sodium arsenite co-treated with Cadmium Chloride co-treated with lead nitrate co-treated with Mercuric Chloride co-treated with chromium trioxide co-treated with chromium trioxide co-treated with manganese chloride co-treated with ferric chloride] results in decreased expression of ALB protein (PMID 39414706)
- [sodium arsenite co-treated with Cadmium Chloride co-treated with lead nitrate co-treated with Mercuric Chloride co-treated with chromium trioxide co-treated with chromium trioxide co-treated with manganese chloride co-treated with ferric chloride] results in increased expression of ALPL protein (PMID 39414706)
- [ferric chloride co-treated with Tetradecanoylphorbol Acetate] affects the localization of APEX1 protein (PMID 12023366)
- [ferric chloride co-treated with Hydrogen Peroxide co-treated with TNF protein] results in increased activity of CASP3 protein (PMID 19900513)
- [sodium arsenite co-treated with Cadmium Chloride co-treated with lead nitrate co-treated with Mercuric Chloride co-treated with chromium trioxide co-treated with chromium trioxide co-treated with manganese chloride co-treated with ferric chloride] results in increased expression of CASP3 protein (PMID 39414706)
- [sodium arsenite co-treated with Cadmium Chloride co-treated with lead nitrate co-treated with Mercuric Chloride co-treated with chromium trioxide co-treated with chromium trioxide co-treated with manganese chloride co-treated with ferric chloride] results in increased expression of CASP6 protein (PMID 39414706)
- [sodium arsenite co-treated with Cadmium Chloride co-treated with lead nitrate co-treated with Mercuric Chloride co-treated with chromium trioxide co-treated with chromium trioxide co-treated with manganese chloride co-treated with ferric chloride] results in increased expression of CASP8 protein (PMID 39414706)
- chromous chloride inhibits the reaction [ferric chloride results in decreased activity of CAT protein] (PMID 30389395)
- ferric chloride inhibits the reaction [chromous chloride results in decreased activity of CAT protein] (PMID 30389395)
- ferric chloride inhibits the reaction [1,10-phenanthroline inhibits the reaction [Benzo(a)pyrene results in increased expression of CYP1A1 protein]] (PMID 19896525)
- [ferric chloride co-treated with TNF protein] results in increased expression of FTH1 protein (PMID 19900513)
- [ferric chloride co-treated with TNF protein] results in increased expression of GCLC protein (PMID 19900513)
- [sodium arsenite co-treated with Cadmium Chloride co-treated with lead nitrate co-treated with Mercuric Chloride co-treated with chromium trioxide co-treated with chromium trioxide co-treated with manganese chloride co-treated with ferric chloride] results in increased expression of GOT1 protein (PMID 39414706)
- [sodium arsenite co-treated with Cadmium Chloride co-treated with lead nitrate co-treated with Mercuric Chloride co-treated with chromium trioxide co-treated with chromium trioxide co-treated with manganese chloride co-treated with ferric chloride] results in increased expression of GPT protein (PMID 39414706)
- [sodium arsenite co-treated with Cadmium Chloride co-treated with lead nitrate co-treated with Mercuric Chloride co-treated with chromium trioxide co-treated with chromium trioxide co-treated with manganese chloride co-treated with ferric chloride] results in increased expression of IL6 protein (PMID 39414706)
- KLKB1 gene mutant form results in decreased susceptibility to ferric chloride (PMID 25339356)
- [sodium arsenite co-treated with Cadmium Chloride co-treated with lead nitrate co-treated with Mercuric Chloride co-treated with chromium trioxide co-treated with chromium trioxide co-treated with manganese chloride co-treated with ferric chloride] results in increased expression of TNF protein (PMID 39414706)
- TNF protein inhibits the reaction [ferric chloride results in increased chemical synthesis of Reactive Oxygen Species] (PMID 19900513)
- TNF results in decreased susceptibility to [ferric chloride co-treated with Hydrogen Peroxide] (PMID 19900513)

Effects on cell and tissue processes:
- 6-hydroxy-2,5,7,8-tetramethylchroman-2-carboxylic acid inhibits the reaction [ferric chloride results in increased cell death], in Cerebral Cortex, Neurons, Cells, Cultured (PMID 9930745)
- ferric chloride results in increased cell death, in Cerebral Cortex, Neurons, Cells, Cultured (PMID 9930745)
- Riluzole inhibits the reaction [ferric chloride results in increased cell death], in Cerebral Cortex, Neurons, Cells, Cultured (PMID 9930745)
- chromous chloride inhibits the reaction [ferric chloride results in decreased glutathione peroxidase activity], in 3T3 Cells (PMID 30389395)
- ferric chloride inhibits the reaction [chromous chloride results in decreased glutathione peroxidase activity], in 3T3 Cells (PMID 30389395)
- ferric chloride results in decreased glutathione peroxidase activity, in 3T3 Cells (PMID 30389395)
- chromous chloride promotes the reaction [ferric chloride results in increased lipid catabolic process], in 3T3 Cells (PMID 30389395)
- ferric chloride promotes the reaction [chromous chloride results in increased lipid catabolic process], in 3T3 Cells (PMID 30389395)
- ferric chloride results in increased lipid catabolic process, in 3T3 Cells (PMID 30389395)
- ferric chloride results in increased membrane lipid catabolic process, in Cerebral Cortex, Neurons, Cells, Cultured (PMID 9930745)
- Riluzole inhibits the reaction [ferric chloride results in increased membrane lipid catabolic process], in Cerebral Cortex, Neurons, Cells, Cultured (PMID 9930745)
- [sodium arsenite co-treated with Cadmium Chloride co-treated with lead nitrate co-treated with Mercuric Chloride co-treated with chromium trioxide co-treated with chromium trioxide co-treated with manganese chloride co-treated with ferric chloride] results in increased membrane lipid catabolic process, in Liver (PMID 39414706)
- [sodium arsenite co-treated with Cadmium Chloride co-treated with lead nitrate co-treated with Mercuric Chloride co-treated with chromium trioxide co-treated with chromium trioxide co-treated with manganese chloride co-treated with ferric chloride] results in increased negative regulation of catalase activity, in Liver (PMID 39414706)
- [sodium arsenite co-treated with Cadmium Chloride co-treated with lead nitrate co-treated with Mercuric Chloride co-treated with chromium trioxide co-treated with chromium trioxide co-treated with manganese chloride co-treated with ferric chloride] results in increased negative regulation of glutathione biosynthetic process, in Liver (PMID 39414706)
- [sodium arsenite co-treated with Cadmium Chloride co-treated with lead nitrate co-treated with Mercuric Chloride co-treated with chromium trioxide co-treated with chromium trioxide co-treated with manganese chloride co-treated with ferric chloride] results in increased negative regulation of superoxide dismutase activity, in Liver (PMID 39414706)
- [sodium arsenite co-treated with Cadmium Chloride co-treated with lead nitrate co-treated with Mercuric Chloride co-treated with chromium trioxide co-treated with chromium trioxide co-treated with manganese chloride co-treated with ferric chloride] results in increased positive regulation of inflammatory response, in Liver (PMID 39414706)
- chromous chloride promotes the reaction [ferric chloride results in increased reactive oxygen species biosynthetic process], in 3T3 Cells (PMID 30389395)
- ferric chloride promotes the reaction [chromous chloride results in increased reactive oxygen species biosynthetic process], in 3T3 Cells (PMID 30389395)
- ferric chloride results in increased reactive oxygen species biosynthetic process, in 3T3 Cells (PMID 30389395)
- chromous chloride inhibits the reaction [ferric chloride results in decreased superoxide dismutase activity], in 3T3 Cells (PMID 30389395)
- ferric chloride inhibits the reaction [chromous chloride results in decreased superoxide dismutase activity], in 3T3 Cells (PMID 30389395)
- ferric chloride results in decreased superoxide dismutase activity, in 3T3 Cells (PMID 30389395)
